Relations of Homo sapiens SPR in HumanCyc, through Pathway Commons
The pairs below are inferred automatically from reactions and complexes. Any citations are for those, not for the pair itself.

SPR catalyses a step that precedes the step catalysed by QDPR [PMID 7317032, 8304110].
SPR controls consumption of L-erythro-7,8-dihydrobiopterin [PMID 8304110]; sapropterin [PMID 8304110].
SPR controls production of (R)-dyspropterin [PMID 8304110]; sepiapterin [PMID 8304110].